Eif4g1: innate immunity interactions
Curated in InnateDB. Organism: Mus musculus.

Complex of 291 interactors (physical association; G3bp1 rna, Mug1 rna, Sepsecs rna, Kif24 rna, Rtn3 rna, Tmem210 rna, Bpifb5 rna, Bcas1 rna, Mamld1 rna, 4933411K16Rik rna, Mfge8 rna, Tead3 rna, Cope rna, P4htm rna, Dnttip1 rna, Rab11fip2 rna, Dnajc10 rna, Src rna, Fbxo28 rna, Fstl4 rna, Mrpl15 rna, Zc3h10 rna, Mob3b rna, Mt4 rna, Bdkrb1 rna, Hmox1 rna, 6030452D12Rik rna, Ubr3 rna, Ikbke rna, Ctnna1 rna, Dcaf7 rna, Kndc1 rna, Camk1g rna, Dcaf5 rna, Hira rna, Ranbp2 rna, Kpnb1 rna, Mink1 rna, BC025446 rna, 1700019G17Rik rna, Ddx17 rna, Taar9 rna, Pgf rna, Mapk8ip2 rna, Rps2 rna, Slc25a4 rna, Chid1 rna, Slc25a1 rna, Pycrl rna, Tmprss3 rna, Gm6460 rna, Draxin rna, Tnxb rna, Fus rna, Rangap1 rna, Stk17b rna, Gtpbp6 rna, Fgfr4 rna, Miox rna, 2310061C15Rik rna, Tnrc6c rna, Nlrc5 rna, Epn1 rna, Dlst rna, Neu1 rna, Asb13 rna, Rere rna, Luc7l2 rna, Srsf1 rna, Ccnc rna, Ebf4 rna, Chd4 rna, Mknk2 rna, Hadh rna, Scarf2 rna, 2310036O22Rik rna, Acsf2 rna, Cxcr4 rna, Ddi2 rna, Mtch2 rna, Zfp692 rna, Ifngr2 rna, March6 rna, Rundc3a rna, Snhg3 rna, Kpna2 rna, Sox15 rna, BC005537 rna, Hdac10 rna, Pcsk7 rna, Npm3 rna, Pfkl rna, Gabarap rna, Serpina10 rna, Ddx51 rna, Sdk2 rna, Csnk1g2 rna, Pi4ka rna, Rnf115 rna, Sumo3 rna, Gnpat rna, Masp2 rna, Tbrg4 rna, Vamp2 rna, Sdf2l1 rna, Alg9 rna, Cth rna, Parvg rna, Tssk5 rna, Sh3rf1 rna, Zranb2 rna, Sec24c rna, Recql5 rna, Psmd6 rna, Parl rna, Rsl24d1 rna, Rnf5 rna, Mdn1 rna, Rab4b rna, Rexo1 rna, Thumpd3 rna, Atp13a2 rna, Pou2af1 rna, Timm23 rna, Chd3 rna, Tmbim6 rna, Ifrd2 rna, Srsf5 rna, Gnas rna, Smg5 rna, Hnrnpab rna, Mal rna, Pex19 rna, Srpr rna, Rnf4 rna, Olfr1163 rna, Traf2 rna, Bap1 rna, Aspa rna, Shisa5 rna, Acaca rna, Ddx50 rna, Olfr684 rna, Rbx1 rna, Coq6 rna, Dtnb rna, Eif4g1 rna, Morc2a rna, Opn5 rna, Anapc2 rna, Lrrc33 rna, Rabggtb rna, Pdia6 rna, Tcf3 rna, Glt8d1 rna, Wdr61 rna, Inhbb rna, Adnp2 rna, Ilf3 rna, Ubp1 rna, Ranbp3 rna, R3hdm1 rna, Mcm7 rna, Xrn2 rna, Hiat1 rna, Mcm4 rna, Pa2g4 rna, P2rx4 rna, Dand5 rna, Slc29a1 rna, Elovl1 rna, Ccna2 rna, Rbm38 rna, Dtymk rna, Appbp2 rna, ORF61 rna, Mef2d rna, Mkrn1 rna, Tkt rna, Ddx49 rna, Dgkz rna, Amy1 rna, Nat10 rna, Ankzf1 rna, Cabin1 rna, Ptp4a2 rna, Lactb2 rna, Pml rna, Imp3 rna, Polr2d rna, Bst2 rna, Emd rna, 2010204K13Rik rna, D4Wsu53e rna, Lrrc71 rna, Rcl1 rna, Arhgap23 rna, Ahcy rna, Bhlhe40 rna, Cyb5r1 rna, Bag3 rna, Ivns1abp rna, Lphn1 rna, Ak2 rna, Spcs3 rna, Tug1 rna, Nedd8 rna, B4galt1 rna, Pitpnm2 rna, 2410001C21Rik rna, Actc1 rna, Rasal1 rna, Rnf123 rna, TDPOZ1 rna, 1300001I01Rik rna, Xrcc6bp1 rna, Rer1 rna, Cyb5b rna, Pcnp rna, Stmn1 rna, Nup62 rna, Gna11 rna, Ncapd2 rna, Dpp7 rna, Vipas39 rna, Arfgap1 rna, Cd72 rna, Mll2 rna, Klhdc2 rna, Mll3 rna, Rmnd1 rna, 2810008D09Rik rna, Wdr77 rna, Slc35c2 rna, Tlk2 rna, Pdcd6 rna, Irf3 rna, Rgl2 rna, Rrnad1 rna, Clk1 rna, BC005624 rna, Zcchc17 rna, Fermt3 rna, Dync1li1 rna, Ing4 rna, Ace rna, Mettl22 rna, Tef rna, Dnaja3 rna, Pafah1b3 rna, Pdcd11 rna, Atp2a1 rna, Sall1 rna, Ctsa rna, Atg4d rna, Rbm6 rna, Slc25a12 rna, Psmb7 rna, Dctn2 rna, Ino80 rna, Chtop rna, Fbxl3 rna, Bmi1 rna, Csnk1d rna, Arl1 rna, Clcn4-2 rna, Tuba3a rna, Oxct1 rna, Trim25 rna, Tbc1d23 rna, Pnp rna, Mbtd1 rna, Trim11 rna, Akt3 rna, Kif1c rna, Prpsap1 rna, Smap2 rna, Larp1 rna, Olfr456 rna, Supt4h1 rna, Spata2 rna, Uhrf1bp1l rna, Sae1 rna). rna immunoprecipitation, B cell, spleen, PMID 23553835
Eed interacts with Eif4g1 (physical association). coimmunoprecipitation, stem cell, embryo, PMID 24457600; affinity chromatography technology, PMID 24457600
Eif4e interacts with Eif4g1 (physical association). anti tag coimmunoprecipitation, PMID 16541103; coimmunoprecipitation, fibroblast, embryonic fibroblast cell line, PMID 9211946; affinity chromatography technology, skeletal muscle myoblast, myoblast cell line, PMID 15845920; affinity chromatography technology, embryonic fibroblast cell line, PMID 17689282; affinity chromatography technology, PMID 16541103; anti bait coimmunoprecipitation, PMID 16541103; anti bait coimmunoprecipitation, PMID 23263185
Eif4g1 interacts with Eif3a (physical association). coimmunoprecipitation, fibroblast, PMID 16541103; anti bait coimmunoprecipitation, PMID 16541103
Eif4g1 interacts with Eif3b (physical association). coimmunoprecipitation, fibroblast, PMID 16541103; anti bait coimmunoprecipitation, PMID 16541103
Eif4g1 interacts with Eif3i (physical association). coimmunoprecipitation, fibroblast, PMID 16541103; anti bait coimmunoprecipitation, PMID 16541103
Eif4g1 physically interacts with Eif4a1 (physical interaction). coimmunoprecipitation, fibroblast, PMID 16541103; isothermal titration calorimetry, PMID 19153607
Eif4g1 physically interacts with Eif4e (physical interaction). coimmunoprecipitation, fibroblast, PMID 16541103